RHEA:31335: molybdenum cofactor cytidylyltransferase

Enzyme classification: EC 2.7.7.76, molybdenum cofactor cytidylyltransferase
Equation: Mo-molybdopterin + CTP + H(+) = Mo-molybdopterin cytosine dinucleotide + diphosphate
Left side:
- Mo-molybdopterin [Mo(VI)O2(OH)-molybdopterin cofactor(4−)]: CHEBI:71302; formula C10H10MoN5O9PS2, charge -4; SMILES Nc1nc2c(c(=O)[nH]1)N[C@H]1C3=C(S[Mo-](=O)(=O)([O-])S3)[C@@H](COP(=O)([O-])[O-])O[C@H]1N2
- CTP [CTP(4−)]: CHEBI:37563; formula C9H12N3O14P3, charge -4; SMILES Nc1ccn([C@@H]2O[C@H](COP(=O)([O-])OP(=O)([O-])OP(=O)([O-])[O-])[C@@H](O)[C@H]2O)c(=O)n1
- H(+) [hydron]: CHEBI:15378; formula H, charge 1; SMILES [H+]
Right side:
- Mo-molybdopterin cytosine dinucleotide [Mo(VI)-molybdopterin cytosine dinucleotide(4−)]: CHEBI:71308; formula C19H22MoN8O16P2S2, charge -4; SMILES Nc1ccn([C@@H]2O[C@H](COP(=O)([O-])OP(=O)([O-])OC[C@H]3O[C@H]4Nc5nc(N)[nH]c(=O)c5N[C@H]4C4=C3S[Mo-](=O)(=O)([O-])S4)[C@@H](O)[C@H]2O)c(=O)n1
- diphosphate [diphosphate(3−)]: CHEBI:33019; formula HO7P2, charge -3; SMILES O=P([O-])([O-])OP(=O)([O-])O
Reaction SMILES (left to right): [H][C@@]12NC3=C(N=C(N)NC3=O)N[C@]1([H])O[C@H](COP(=O)([O-])[O-])C1=C2S[Mo-](=O)(=O)([O-])S1.NC1=NC(=O)N([C@@H]2O[C@H](COP(=O)([O-])OP(=O)([O-])OP(=O)([O-])[O-])[C@@H](O)[C@H]2O)C=C1.[H+]>>[H][C@@]12NC3=C(N=C(N)NC3=O)N[C@]1([H])O[C@H](COP(=O)([O-])OP(=O)([O-])OC[C@H]1O[C@@H](N3C=CC(N)=NC3=O)[C@H](O)[C@@H]1O)C1=C2S[Mo-](=O)(=O)([O-])S1.O=P([O-])([O-])OP(=O)([O-])O
Status: approved, chemically balanced.
Gene Ontology function: GO:0061602 molybdenum cofactor cytidylyltransferase activity
Cross-references: EcoCyc RXN0-6254; MetaCyc RXN0-6254; KEGG R11582

Enzymes curated in Swiss-Prot (1 proteins, 1 organisms):
- Escherichia coli (strain K12): mocA, Molybdenum cofactor cytidylyltransferase (Q46810; experimental; PMID:19542235)

Literature: PMID:19542235, PMID:21081498
